# nr2f6b, nuclear receptor subfamily 2, group F, member 6b (Danio rerio)

Lipid-related gene in the LIPID MAPS Proteome Database (LMP011763). Gene ID 406522. UniProt Q6P115.

Synonyms: nr2f6l; zgc:77260; wu:fc72d04
Similarity: Belongs to the nuclear hormone receptor family.
Similarity: Contains nuclear receptor DNA-binding domain.
GO function: ligand-activated sequence-specific DNA binding RNA polymerase II transcription factor activity (IEA); sequence-specific DNA binding (IEA); steroid hormone receptor activity (IEA); zinc ion binding (IEA)
GO component: nucleus (IEA)
Domains: Nuclear hormone receptor, ligand-binding; Nuclear hormone receptor, ligand-binding, core; Steroid hormone receptor; Transcription factor COUP; Zinc finger, NHR/GATA-type; Zinc finger, nuclear hormone receptor-type